Possible Mus musculus genes, matched automatically to the figure's text: Cdc42, ac, Bcr

Caption: (A) Indirect regulation of BCR signaling through cAMP. Activation of Gαi proteins by chemoattractant sensing may inhibit adenylyl cyclase (AC) activity counteracting the effects of Gαs-coupled receptors and thus lower cytoplasmic concentration of the secondary messenger cAMP. In turn, by yet unidentified mechanisms, cAMP may inhibit BCR signaling.(B) Interaction between heterotrimeric G proteins and components of the BCR signal transduction pathway (i.e. Cdc42 and RAC proteins.)
Paper: A chemoattractant-guided walk through lymphopoiesis: from hematopoietic stem cells to mature B lymphocytes. Vivian Y. Lim, et al. Adv Immunol. ;134:47-88. PMC5784265, F2
Pathway figure: Chemoattractant-guided walk through lymphopoiesis: from hematopoietic stem cells to mature B lymphocytes
